Organism: Homo sapiens
Source: CPAD, pathway

Members (4):
- RAB5A, SASH1, SCARA5, USP22

Category: FAK signaling pathway